poly-hydroxy fatty acids biosynthesis

Organism: Arabidopsis thaliana
Source: AraCyc PMN 17

Identifier: PWY-6710
Pathway class: Hydroxylated Fatty Acid Biosynthesis
Linked pathways: 9,10-epoxystearate -> cutin biosynthesis
References: PMID 19120447

Summary:
Supporting evidence for this pathway in Arabidopsis thaliana col: Enzyme(s) that catalyzes one or more of the key reactions in this pathway were predicted in Arabidopsis thaliana col. Summary from MetaCyc: An Arabidopsis cytochrome P450, CYP77A4, was shown to catalyze expoxidation of free fatty acids, the first one of its kind characterized in plants [PMID 19120447]. The epoxides can be further metabolized by epoxide hydrolases and fatty acid hydroxylases to diols and poly-hydroxy fatty acids. Some of the derived metabolites are cutin monomers, i.e. 18-hydroxy-9,10-epoxystearate (see cutin biosynthesis), some others have antifungal properties possibly involved in plant defense, i.e. 12,13,17-trihydroxyoctadeca-9-enoate.

Reactions in order:
1. α-linolenate + a reduced [NADPH-hemoprotein reductase] + dioxygen => (9Z,12Z)-15,16-epoxyoctadeca-9,12-dienoate + an oxidized [NADPH-hemoprotein reductase] + H2O (EC 1.14.14; RXN-12139)
   enzyme: fatty acid in-chain hydroxylase, encoded by CYP77A6 (AT3G10570); evidence: PMID 19959665. Note: CYP77A6 is an in-chain fatty acid hydroxylase involved in cutin biosynthesis. No cuticle could be observed in flower petals of the CYP77A6 mutant plants. The mutants had a complete reduction of 10,16-dihydroxypalmitate, concomitant with an increase of 16- hydroxypalmitate [PMID 19959665]. Microsome fractions of yeast cells expressing CYP77A6 was shown to metabolize 16-hydroxypalmitate to form dihydroxypalmitates [PMID 19959665].
   enzyme: enzyme, encoded by AT5G04630, AT1G64900, AT3G03470, AT3G10560, AT1G11600, AT5G61320
   enzyme: linolenate epoxidase, encoded by AT5G04660; evidence: PMID 19120447. Note: An epoxide hydrolase activity was detected in microsomes isolated from Arabidopsis seedlings. The activity was also found in the cytosol fraction. The epoxide hydrolase was able to convert epoxides generated by CYP77A4 to their corresponding diols [PMID 19120447]. The catalytic activity of CYP77A4 was demonstrated by incubating radiolabeled free fatty acids with microsomes from yeast expressing CYP77A4. CYP77A4 catalyzed epoxidation of oleate, linoleate and linolenate, but not saturated stearate. In addition, CYP77A4 also had fatty acid in-chain hydroxylase activity towards laureate and oleate. The enzyme activities were NADPH-dependent [PMID 19120447]. It is noteworthy that CYP77A4 differs from CYP726A1, an enzyme identified in E. lagaseae. CYP726A1 was able to epoxidize linoleate incorporated into phosphatidylcholine, whereas CYP77A4 metabolizes free fatty acids.
2. (9Z,12Z)-15,16-epoxyoctadeca-9,12-dienoate + H2O => 15,16-DiHODE (EC 3.3.2.10; RXN-12140)
   enzyme: epoxide hydrolase, encoded by AT5G04660; evidence: PMID 19120447. Note: An epoxide hydrolase activity was detected in microsomes isolated from Arabidopsis seedlings. The activity was also found in the cytosol fraction. The epoxide hydrolase was able to convert epoxides generated by CYP77A4 to their corresponding diols [PMID 19120447]. The catalytic activity of CYP77A4 was demonstrated by incubating radiolabeled free fatty acids with microsomes from yeast expressing CYP77A4. CYP77A4 catalyzed epoxidation of oleate, linoleate and linolenate, but not saturated stearate. In addition, CYP77A4 also had fatty acid in-chain hydroxylase activity towards laureate and oleate. The enzyme activities were NADPH-dependent [PMID 19120447]. It is noteworthy that CYP77A4 differs from CYP726A1, an enzyme identified in E. lagaseae. CYP726A1 was able to epoxidize linoleate incorporated into phosphatidylcholine, whereas CYP77A4 metabolizes free fatty acids.
3. α-linolenate + dioxygen + a reduced [NADPH-hemoprotein reductase] => (12Z,15Z)-9,10-epoxyoctadeca-12,15-dienoate + an oxidized [NADPH-hemoprotein reductase] + H2O (EC 1.14.14; RXN-12137)
   enzyme: fatty acid in-chain hydroxylase, encoded by CYP77A6 (AT3G10570); evidence: PMID 19959665. Note: CYP77A6 is an in-chain fatty acid hydroxylase involved in cutin biosynthesis. No cuticle could be observed in flower petals of the CYP77A6 mutant plants. The mutants had a complete reduction of 10,16-dihydroxypalmitate, concomitant with an increase of 16- hydroxypalmitate [PMID 19959665]. Microsome fractions of yeast cells expressing CYP77A6 was shown to metabolize 16-hydroxypalmitate to form dihydroxypalmitates [PMID 19959665].
   enzyme: enzyme, encoded by AT5G04630, AT1G64900, AT3G03470, AT3G10560, AT1G11600, AT5G61320
   enzyme: linolenate epoxidase, encoded by AT5G04660; evidence: PMID 19120447. Note: An epoxide hydrolase activity was detected in microsomes isolated from Arabidopsis seedlings. The activity was also found in the cytosol fraction. The epoxide hydrolase was able to convert epoxides generated by CYP77A4 to their corresponding diols [PMID 19120447]. The catalytic activity of CYP77A4 was demonstrated by incubating radiolabeled free fatty acids with microsomes from yeast expressing CYP77A4. CYP77A4 catalyzed epoxidation of oleate, linoleate and linolenate, but not saturated stearate. In addition, CYP77A4 also had fatty acid in-chain hydroxylase activity towards laureate and oleate. The enzyme activities were NADPH-dependent [PMID 19120447]. It is noteworthy that CYP77A4 differs from CYP726A1, an enzyme identified in E. lagaseae. CYP726A1 was able to epoxidize linoleate incorporated into phosphatidylcholine, whereas CYP77A4 metabolizes free fatty acids.
4. (12Z,15Z)-9,10-epoxyoctadeca-12,15-dienoate + H2O => 9,10-DiHODE (EC 3.3.2.10; RXN-12141)
   enzyme: epoxide hydrolase, encoded by AT5G04660; evidence: PMID 19120447. Note: An epoxide hydrolase activity was detected in microsomes isolated from Arabidopsis seedlings. The activity was also found in the cytosol fraction. The epoxide hydrolase was able to convert epoxides generated by CYP77A4 to their corresponding diols [PMID 19120447]. The catalytic activity of CYP77A4 was demonstrated by incubating radiolabeled free fatty acids with microsomes from yeast expressing CYP77A4. CYP77A4 catalyzed epoxidation of oleate, linoleate and linolenate, but not saturated stearate. In addition, CYP77A4 also had fatty acid in-chain hydroxylase activity towards laureate and oleate. The enzyme activities were NADPH-dependent [PMID 19120447]. It is noteworthy that CYP77A4 differs from CYP726A1, an enzyme identified in E. lagaseae. CYP726A1 was able to epoxidize linoleate incorporated into phosphatidylcholine, whereas CYP77A4 metabolizes free fatty acids.
5. α-linolenate + dioxygen + a reduced [NADPH-hemoprotein reductase] => (9Z,15Z)-12,13-epoxy-octadeca-9,15-dienoate + an oxidized [NADPH-hemoprotein reductase] + H2O (EC 1.14.14; RXN-12138)
   enzyme: fatty acid in-chain hydroxylase, encoded by CYP77A6 (AT3G10570); evidence: PMID 19959665. Note: CYP77A6 is an in-chain fatty acid hydroxylase involved in cutin biosynthesis. No cuticle could be observed in flower petals of the CYP77A6 mutant plants. The mutants had a complete reduction of 10,16-dihydroxypalmitate, concomitant with an increase of 16- hydroxypalmitate [PMID 19959665]. Microsome fractions of yeast cells expressing CYP77A6 was shown to metabolize 16-hydroxypalmitate to form dihydroxypalmitates [PMID 19959665].
   enzyme: enzyme, encoded by AT5G04630, AT1G64900, AT3G03470, AT3G10560, AT1G11600, AT5G61320
   enzyme: linolenate epoxidase, encoded by AT5G04660; evidence: PMID 19120447. Note: An epoxide hydrolase activity was detected in microsomes isolated from Arabidopsis seedlings. The activity was also found in the cytosol fraction. The epoxide hydrolase was able to convert epoxides generated by CYP77A4 to their corresponding diols [PMID 19120447]. The catalytic activity of CYP77A4 was demonstrated by incubating radiolabeled free fatty acids with microsomes from yeast expressing CYP77A4. CYP77A4 catalyzed epoxidation of oleate, linoleate and linolenate, but not saturated stearate. In addition, CYP77A4 also had fatty acid in-chain hydroxylase activity towards laureate and oleate. The enzyme activities were NADPH-dependent [PMID 19120447]. It is noteworthy that CYP77A4 differs from CYP726A1, an enzyme identified in E. lagaseae. CYP726A1 was able to epoxidize linoleate incorporated into phosphatidylcholine, whereas CYP77A4 metabolizes free fatty acids.
6. (9Z,15Z)-12,13-epoxy-octadeca-9,15-dienoate + H2O => 12,13-DiHODE (EC 3.3.2.10; RXN-12142)
   enzyme: epoxide hydrolase, encoded by AT5G04660; evidence: PMID 19120447. Note: An epoxide hydrolase activity was detected in microsomes isolated from Arabidopsis seedlings. The activity was also found in the cytosol fraction. The epoxide hydrolase was able to convert epoxides generated by CYP77A4 to their corresponding diols [PMID 19120447]. The catalytic activity of CYP77A4 was demonstrated by incubating radiolabeled free fatty acids with microsomes from yeast expressing CYP77A4. CYP77A4 catalyzed epoxidation of oleate, linoleate and linolenate, but not saturated stearate. In addition, CYP77A4 also had fatty acid in-chain hydroxylase activity towards laureate and oleate. The enzyme activities were NADPH-dependent [PMID 19120447]. It is noteworthy that CYP77A4 differs from CYP726A1, an enzyme identified in E. lagaseae. CYP726A1 was able to epoxidize linoleate incorporated into phosphatidylcholine, whereas CYP77A4 metabolizes free fatty acids.
7. a [glycerolipid]-linoleate + 2 ferrocytochrome b5 + dioxygen + 2 H+ => a [glycerolipid]-vernolate + 2 ferricytochrome b5 + H2O (EC 1.14.18; RXN-9703)
   enzyme: fatty acid in-chain hydroxylase, encoded by CYP77A6 (AT3G10570); evidence: PMID 19959665. Note: CYP77A6 is an in-chain fatty acid hydroxylase involved in cutin biosynthesis. No cuticle could be observed in flower petals of the CYP77A6 mutant plants. The mutants had a complete reduction of 10,16-dihydroxypalmitate, concomitant with an increase of 16- hydroxypalmitate [PMID 19959665]. Microsome fractions of yeast cells expressing CYP77A6 was shown to metabolize 16-hydroxypalmitate to form dihydroxypalmitates [PMID 19959665].
   enzyme: enzyme, encoded by AT5G04630, AT1G64900, AT3G03470, AT3G10560, AT1G11600, AT5G61320
   enzyme: linoleate epoxidase, encoded by AT5G04660; evidence: PMID 19120447. Note: An epoxide hydrolase activity was detected in microsomes isolated from Arabidopsis seedlings. The activity was also found in the cytosol fraction. The epoxide hydrolase was able to convert epoxides generated by CYP77A4 to their corresponding diols [PMID 19120447]. The catalytic activity of CYP77A4 was demonstrated by incubating radiolabeled free fatty acids with microsomes from yeast expressing CYP77A4. CYP77A4 catalyzed epoxidation of oleate, linoleate and linolenate, but not saturated stearate. In addition, CYP77A4 also had fatty acid in-chain hydroxylase activity towards laureate and oleate. The enzyme activities were NADPH-dependent [PMID 19120447]. It is noteworthy that CYP77A4 differs from CYP726A1, an enzyme identified in E. lagaseae. CYP726A1 was able to epoxidize linoleate incorporated into phosphatidylcholine, whereas CYP77A4 metabolizes free fatty acids.
8. vernolate + a reduced [NADPH-hemoprotein reductase] + dioxygen => 9,10-12,13-diepoxyoctadecanoate + an oxidized [NADPH-hemoprotein reductase] + H2O (EC 1.14.14; RXN-12136)
   enzyme: fatty acid in-chain hydroxylase, encoded by CYP77A6 (AT3G10570); evidence: PMID 19959665. Note: CYP77A6 is an in-chain fatty acid hydroxylase involved in cutin biosynthesis. No cuticle could be observed in flower petals of the CYP77A6 mutant plants. The mutants had a complete reduction of 10,16-dihydroxypalmitate, concomitant with an increase of 16- hydroxypalmitate [PMID 19959665]. Microsome fractions of yeast cells expressing CYP77A6 was shown to metabolize 16-hydroxypalmitate to form dihydroxypalmitates [PMID 19959665].
   enzyme: enzyme, encoded by AT5G04630, AT1G64900, AT3G03470, AT3G10560, AT1G11600, AT5G61320
   enzyme: vernolate expoxidase, encoded by AT5G04660; evidence: PMID 19120447. Note: An epoxide hydrolase activity was detected in microsomes isolated from Arabidopsis seedlings. The activity was also found in the cytosol fraction. The epoxide hydrolase was able to convert epoxides generated by CYP77A4 to their corresponding diols [PMID 19120447]. The catalytic activity of CYP77A4 was demonstrated by incubating radiolabeled free fatty acids with microsomes from yeast expressing CYP77A4. CYP77A4 catalyzed epoxidation of oleate, linoleate and linolenate, but not saturated stearate. In addition, CYP77A4 also had fatty acid in-chain hydroxylase activity towards laureate and oleate. The enzyme activities were NADPH-dependent [PMID 19120447]. It is noteworthy that CYP77A4 differs from CYP726A1, an enzyme identified in E. lagaseae. CYP726A1 was able to epoxidize linoleate incorporated into phosphatidylcholine, whereas CYP77A4 metabolizes free fatty acids.
9. vernolate + H2O => 12,13-DiHOME (EC 3.3.2.10; RXN-12134)
   enzyme: epoxide hydrolase, encoded by AT5G04660; evidence: PMID 19120447. Note: An epoxide hydrolase activity was detected in microsomes isolated from Arabidopsis seedlings. The activity was also found in the cytosol fraction. The epoxide hydrolase was able to convert epoxides generated by CYP77A4 to their corresponding diols [PMID 19120447]. The catalytic activity of CYP77A4 was demonstrated by incubating radiolabeled free fatty acids with microsomes from yeast expressing CYP77A4. CYP77A4 catalyzed epoxidation of oleate, linoleate and linolenate, but not saturated stearate. In addition, CYP77A4 also had fatty acid in-chain hydroxylase activity towards laureate and oleate. The enzyme activities were NADPH-dependent [PMID 19120447]. It is noteworthy that CYP77A4 differs from CYP726A1, an enzyme identified in E. lagaseae. CYP726A1 was able to epoxidize linoleate incorporated into phosphatidylcholine, whereas CYP77A4 metabolizes free fatty acids.
10. 12,13-DiHOME + dioxygen + NADPH + H+ => (9Z)-12,13,17-trihydroxyoctadeca-9-enoate + NADP+ + H2O (EC 1.14.13; RXN-12135)
   no enzyme is linked to this step in the database
11. oleate + a reduced [NADPH-hemoprotein reductase] + dioxygen => 9,10-epoxystearate + an oxidized [NADPH-hemoprotein reductase] + H2O (EC 1.14.14; RXN-12143)
   enzyme: fatty acid in-chain hydroxylase, encoded by CYP77A6 (AT3G10570); evidence: PMID 19959665. Note: CYP77A6 is an in-chain fatty acid hydroxylase involved in cutin biosynthesis. No cuticle could be observed in flower petals of the CYP77A6 mutant plants. The mutants had a complete reduction of 10,16-dihydroxypalmitate, concomitant with an increase of 16- hydroxypalmitate [PMID 19959665]. Microsome fractions of yeast cells expressing CYP77A6 was shown to metabolize 16-hydroxypalmitate to form dihydroxypalmitates [PMID 19959665].
   enzyme: enzyme, encoded by AT5G04630, AT1G64900, AT3G03470, AT3G10560, AT1G11600, AT5G61320
   enzyme: oleate epoxidase, encoded by AT5G04660; evidence: PMID 19120447. Note: An epoxide hydrolase activity was detected in microsomes isolated from Arabidopsis seedlings. The activity was also found in the cytosol fraction. The epoxide hydrolase was able to convert epoxides generated by CYP77A4 to their corresponding diols [PMID 19120447]. The catalytic activity of CYP77A4 was demonstrated by incubating radiolabeled free fatty acids with microsomes from yeast expressing CYP77A4. CYP77A4 catalyzed epoxidation of oleate, linoleate and linolenate, but not saturated stearate. In addition, CYP77A4 also had fatty acid in-chain hydroxylase activity towards laureate and oleate. The enzyme activities were NADPH-dependent [PMID 19120447]. It is noteworthy that CYP77A4 differs from CYP726A1, an enzyme identified in E. lagaseae. CYP726A1 was able to epoxidize linoleate incorporated into phosphatidylcholine, whereas CYP77A4 metabolizes free fatty acids.

Genes (9): CYP77A6, CYP77A9, CYP89A2, CYP77A4, CYP89A9, UNE9, CYP77B1, CYP89A3, CYP89A7
